Measles virus vaccine live (USP)
KEGG drug D06806

Efficacy:
* Active immunization (measles)

Comment:
* Component of M-M-Vax (TN)

Cross-references:
* PubChem: 47208457
